Organism: Homo sapiens
Modification: demethylation

Substrates and sites (the sources may list a subunit or partner of the modifying enzyme):
- H3C3: Lys10 [SIGNOR; PMID 30759871]

Enzyme: KDM4B
Protein name: Lysine-specific demethylase 4B